Organism: Homo sapiens
Source: UniProt family, family

Members (5):
CD68, LAMP1, LAMP2, LAMP3, LAMP5

Category: LAMP